# Latanoprost and timolol maleate
KEGG drug D07505
Also called: Xalacom (TN)

Properties:
Component: Latanoprost, Timolol maleate

Efficacy:
Antiglaucoma

Class:
Ophthalmic agent
DG03201  Intraocular pressure lowering agent
DG03031  Combination of prostaglandin derivative and beta blocker

Classification:
Anatomical Therapeutic Chemical (ATC) classification > S SENSORY ORGANS > S01 OPHTHALMOLOGICALS > S01E ANTIGLAUCOMA PREPARATIONS AND MIOTICS > S01ED Beta blocking agents > S01ED51 Timolol, combinations
Therapeutic category of drugs in Japan > 1  Agents affecting nervous system and sensory organs > 13  Agents affecting sensory organs > 131  Ophthalmic agents > 1319  Others
Drug groups > Ophthalmic agent > DG03201  Intraocular pressure lowering agent > DG03031  Combination of prostaglandin derivative and beta blocker
Drug classes > Ophthalmic agent > DG03201  Intraocular pressure lowering agent

Comment:
Therapeutic category: 1319
ATC code: S01ED51
Product: D07505<JP>

Cross-references:
PubChem: 124490298
